L-histidine biosynthesis in Clostridium kluyveri (strain ATCC 8527 / DSM 555 / NBRC 12016 / NCIMB 10680 / K1)

Class: Amino-acid biosynthesis

Sub-pathway: L-histidine from 5-phospho-alpha-D-ribose 1-diphosphate
Step 1 of 9: ATP phosphoribosyltransferase, gene hisG (CKL_1294), UniProt A5N7Q5, EC 2.4.2.17
  1-(5-phospho-beta-D-ribosyl)-ATP + diphosphate = 5-phospho-alpha-D-ribose 1-diphosphate + ATP [RHEA:18473]
  Location: Cytoplasm
  Function: Catalyzes the condensation of ATP and 5-phosphoribose 1-diphosphate to form N'-(5'-phosphoribosyl)-ATP (PR-ATP). Has a crucial role in the pathway because the rate of histidine biosynthesis seems to be controlled primarily by regulation of HisG enzymatic activity.
  Evidence for the pathway: by sequence model
Step 1 of 9: ATP phosphoribosyltransferase regulatory subunit, gene hisZ (CKL_1293), UniProt A5N7Q4
  Location: Cytoplasm
  Function: Required for the first step of histidine biosynthesis. May allow the feedback regulation of ATP phosphoribosyltransferase activity by histidine.
  Evidence for the pathway: by sequence model
Step 4 of 9: 1-(5-phosphoribosyl)-5-[(5-phosphoribosylamino)methylideneamino] imidazole-4-carboxamide isomerase, gene hisA (CKL_1299), UniProt A5N7R0, EC 5.3.1.16
  1-(5-phospho-beta-D-ribosyl)-5-[(5-phospho-beta-D-ribosylamino)methylideneamino]imidazole-4-carboxamide = 5-[(5-phospho-1-deoxy-D-ribulos-1-ylimino)methylamino]-1-(5-phospho-beta-D-ribosyl)imidazole-4-carboxamide [RHEA:15469]
  Location: Cytoplasm
  Evidence for the pathway: by sequence model
Step 6 of 9: Imidazoleglycerol-phosphate dehydratase, gene hisB (CKL_1297), UniProt A5N7Q8, EC 4.2.1.19
  D-erythro-1-(imidazol-4-yl)glycerol 3-phosphate = 3-(imidazol-4-yl)-2-oxopropyl phosphate + H2O [RHEA:11040]
  Location: Cytoplasm
  Evidence for the pathway: by sequence model
Step 7 of 9: Histidinol-phosphate aminotransferase, gene hisC (CKL_1296), UniProt A5N7Q7, EC 2.6.1.9
  L-histidinol phosphate + 2-oxoglutarate = 3-(imidazol-4-yl)-2-oxopropyl phosphate + L-glutamate [RHEA:23744]
  Cofactors: pyridoxal 5'-phosphate
  Evidence for the pathway: by sequence model
